Organism: Homo sapiens
Source: CollecTRI
Content: signed transcription factor to target gene interactions collected from curated and text-mined resources

Targets with no sign in the literature, counted as activated by default (1):
- FOXP3 (forkhead box P3): IntAct; PMID 25126782

Transcription factor: MED12 (mediator complex subunit 12)
